P. falciparum proteins with no orthologs in H. sapiens (part 4 of 4)

Organism: Plasmodium falciparum 3D7
Source: Malaria Parasite Metabolic Pathways (MPMP)

Proteins in the map (part 4 of 4):
- PF3D7_1318100: ferredoxin, putative
- PF3D7_1318200: glycerol-3-phosphate 1-O-acyltransferase, putative
- PF3D7_1318300
- PF3D7_1318500
- PF3D7_1318600: thioredoxin, putative
- PF3D7_1318700: protein aap4
- PF3D7_1318900
- PF3D7_1319000
- PF3D7_1319200: tetratricopeptide repeat protein, putative
- PF3D7_1319400: conserved protein, unknown function
- PF3D7_1319500
- PF3D7_1319600: acdc domain-containing protein, putative
- PF3D7_1319800: conserved plasmodium protein, unknown function
- PF3D7_1319900
- PF3D7_1320000: rhoptry protein 2, putative golgi protein 1
- PF3D7_1320100: ATP-dependent Clp protease adaptor protein ClpS, putative
- PF3D7_1320300: conserved Plasmodium protein, unknown function
- PF3D7_1320500: SNARE protein, putative
- PF3D7_1320700: conserved protein, unknown function
- PF3D7_1321000
- PF3D7_1321100: protein kinase domain-containing protein, putative
- PF3D7_1321200: zinc finger protein, putative
- PF3D7_1321300: conserved Plasmodium membrane protein, unknown function
- PF3D7_1321800: protein transport protein SFT2, putative
- PF3D7_1321900: conserved Plasmodium protein, unknown function
- PF3D7_1322200: tog domain-containing protein, putative
- PF3D7_1322600
- PF3D7_1322700
- PF3D7_1322800: respiratory chain complex 2 associated protein 2, c2ap2
- PF3D7_1322900: conserved Plasmodium protein, unknown function
- PF3D7_1323000: beta-hydroxyacyl-ACP dehydratase
- PF3D7_1323200: V-type proton ATPase subunit G, putative
- PF3D7_1323700: glideosome associated protein with multiple membrane spans 1
- PF3D7_1323900: protein BCP1, putative
- PF3D7_1324100: conserved Plasmodium membrane protein, unknown function
- PF3D7_1324600
- PF3D7_1325300: conserved Plasmodium protein, unknown function
- PF3D7_1325500
- PF3D7_1325700
- PF3D7_1326000: cytochrome b-c1 complex subunit 12, putative, c3ap2
- PF3D7_1326200
- PF3D7_1326500: conserved Plasmodium protein, unknown function
- PF3D7_1326700: conserved apicomplexan protein, unknown function
- PF3D7_1326800: syntaxin, Qa-SNARE family
- PF3D7_1327100: conserved Plasmodium protein, unknown function
- PF3D7_1327400: conserved Plasmodium protein, unknown function
- PF3D7_1327500: conserved Plasmodium protein, unknown function
- PF3D7_1327600: nicotinamide/nicotinic acid mononucleotide adenylyltransferase
- PF3D7_1328000: conserved Plasmodium protein, unknown function
- PF3D7_1328300: conserved Plasmodium protein, unknown function
- PF3D7_1328400
- PF3D7_1328600
- PF3D7_1329500: conserved protein, unknown function
- PF3D7_1329700: apicoplast calcium binding protein 1
- PF3D7_1329900
- PF3D7_1330100: conserved Plasmodium protein, unknown function
- PF3D7_1330200
- PF3D7_1330800: RNA-binding protein, putative
- PF3D7_1331000: protein kinase, putative
- PF3D7_1331400: CPW-WPC family protein
- PF3D7_1332100: conserved Plasmodium membrane protein, unknown function
- PF3D7_1332200: conserved Plasmodium protein, unknown function
- PF3D7_1332500: SAM-dependent RNA methyltransferase, putative
- PF3D7_1332600: DNA-(apurinic or apyrimidinic site) lyase 1
- PF3D7_1333000: 20 kDa chaperonin
- PF3D7_1333500
- PF3D7_1333600: U3 small nucleolar RNA-associated protein 4, putative
- PF3D7_1333800: swelling-induced anion-selective channel
- PF3D7_1334400: MSP7-like protein
- PF3D7_1334500: MSP7-like protein
- PF3D7_1334600: MSP7-like protein
- PF3D7_1334700: MSP7-like protein
- PF3D7_1334800: MSP7-like protein
- PF3D7_1335000: MSP7-like protein
- PF3D7_1335100: merozoite surface protein 7
- PF3D7_1335500: DNA replication complex gins protein, putative
- PF3D7_1335700: conserved oligomeric golgi complex subunit 3, putative
- PF3D7_1335800
- PF3D7_1336100: wpp motif-containing protein, putative
- PF3D7_1336200
- PF3D7_1336600
- PF3D7_1336700: parasitophorous vacuolar protein 3, putative
- PF3D7_1338500
- PF3D7_1338800: CPW-WPC family protein
- PF3D7_1339000: conserved plasmodium protein, unknown function
- PF3D7_1339300
- PF3D7_1339400: COX14 cytochrome c oxidase subunit apicox14, putative
- PF3D7_1339500: ribosomal protein L49, mitochondrial, putative
- PF3D7_1339600
- PF3D7_1340400
- PF3D7_1340500: conserved Plasmodium protein, unknown function
- PF3D7_1341500: inner membrane complex suture component, putative
- PF3D7_1341700: conserved Plasmodium protein, unknown function
- PF3D7_1341800: conserved Plasmodium protein, unknown function
- PF3D7_1342200: conserved Plasmodium membrane protein, unknown function
- PF3D7_1342300: tetratricopeptide repeat protein, putative
- PF3D7_1342500: sporozoite protein essential for cell traversal
- PF3D7_1343000: phosphoethanolamine N-methyltransferase
- PF3D7_1343100
- PF3D7_1343300: cdt1-like protein, putative
- PF3D7_1343500
- PF3D7_1344700
- PF3D7_1344900: conserved Plasmodium protein, unknown function
- PF3D7_1345000: ring zinc finger protein, putative
- PF3D7_1345200: rhomboid protease ROM6, putative
- PF3D7_1345300: cytochrome c oxidase subunit apicox16, putative, apicox16
- PF3D7_1345400: conserved Plasmodium protein, unknown function
- PF3D7_1345600: inner membrane complex protein
- PF3D7_1345800: conserved Plasmodium protein, unknown function
- PF3D7_1346000: dynactin subunit 2, putative
- PF3D7_1346500: conserved Plasmodium protein, unknown function
- PF3D7_1346600: respiratory chain complex 2 associated protein 4
- PF3D7_1346700: 6-cysteine protein transmission blocking target antigen precursor
- PF3D7_1346800: 6-cysteine protein p47
- PF3D7_1346900
- PF3D7_1347200: nucleoside transporter 1, NT1
- PF3D7_1347300: conserved Plasmodium membrane protein, unknown function
- PF3D7_1347500: DNA/RNA-binding protein Alba 4
- PF3D7_1347600: conserved Plasmodium protein, unknown function
- PF3D7_1347900
- PF3D7_1348000
- PF3D7_1348200: step II splicing factor, putative
- PF3D7_1348600
- PF3D7_1348900
- PF3D7_1349000
- PF3D7_1349100: nucleoside diphosphate hydrolase, putative
- PF3D7_1349500: conserved Plasmodium protein, unknown function
- PF3D7_1349600: conserved Plasmodium protein, unknown function
- PF3D7_1349700: peptidase, putative
- PF3D7_1349900: conserved Plasmodium protein, unknown function
- PF3D7_1350300
- PF3D7_1350600
- PF3D7_1350700: N6-adenine-specific methylase, putative
- PF3D7_1350800
- PF3D7_1351200
- PF3D7_1351300: conserved Plasmodium membrane protein, unknown function
- PF3D7_1351900: conserved Plasmodium protein, unknown function
- PF3D7_1352300
- PF3D7_1352400
- PF3D7_1353100: Plasmodium exported protein, unknown function
- PF3D7_1353200: membrane associated histidine-rich protein 2
- PF3D7_1353300: conserved Plasmodium protein, unknown function
- PF3D7_1353400: Ran-binding protein, putative
- PF3D7_1353700: reactive oxygen species modulator 1, putative
- PF3D7_1354100
- PF3D7_1354600: 60S ribosomal protein L7-2, putative
- PF3D7_1354700
- PF3D7_1354800: metacaspase 1
- PF3D7_1354900: conserved Plasmodium protein, unknown function
- PF3D7_1355200: RAP protein, putative
- PF3D7_1355600: phil1 interacting protein PhIP
- PF3D7_1356000: conserved Plasmodium protein, unknown function
- PF3D7_1356100: conserved Plasmodium protein, unknown function
- PF3D7_1356200: mitochondrial import inner membrane translocase subunit TIM23, putative
- PF3D7_1356500
- PF3D7_1357300: dynein light chain, putative
- PF3D7_1357400
- PF3D7_1357600: ribosomal protein l44, putative
- PF3D7_1358100: sas10 domain-containing protein, putative
- PF3D7_1358200: RNA polymerase III transcription initiation factor B
- PF3D7_1358400: conserved Plasmodium protein, unknown function
- PF3D7_1359000
- PF3D7_1359500: conserved Plasmodium protein, unknown function
- PF3D7_1359600: conserved Plasmodium protein, unknown function
- PF3D7_1359900
- PF3D7_1360000: ATP synthase-associated protein, putative
- PF3D7_1360300
- PF3D7_1360400
- PF3D7_1361200: conserved Plasmodium protein, unknown function
- PF3D7_1361300: conserved Plasmodium protein, unknown function
- PF3D7_1361600: Fe-S assembly protein iscx, putative
- PF3D7_1361800: glideosome-associated connector
- PF3D7_1362000: COX24
- PF3D7_1362600
- PF3D7_1362800
- PF3D7_1363000
- PF3D7_1363300: 50S ribosomal protein L9, mitochondrial, putative
- PF3D7_1363600
- PF3D7_1363700: apicoplast minus rescue 1
- PF3D7_1364100: 6-cysteine protein p92
- PF3D7_1364400: conserved Plasmodium protein, unknown function
- PF3D7_1365000
- PF3D7_1365100: ribosomal protein s17, mitochondrial, mtrps17
- PF3D7_1365200
- PF3D7_1365300
- PF3D7_1365600: DNA topoisomerase 6 subunit b, putative
- PF3D7_1365700: SNARE associated Golgi protein, putative
- PF3D7_1365800: conserved Plasmodium protein, unknown function
- PF3D7_1366000: conserved Plasmodium protein, unknown function
- PF3D7_1366200
- PF3D7_1366400: rhoptry protein RHOP148
- PF3D7_1366700
- PF3D7_1366900: conserved Plasmodium protein, unknown function
- PF3D7_1367300: conserved Plasmodium protein, unknown function
- PF3D7_1367400
- PF3D7_1367900
- PF3D7_1368000: conserved Plasmodium protein, unknown function
- PF3D7_1369100
- PF3D7_1369200: conserved Plasmodium protein, unknown function
- PF3D7_1369300
- PF3D7_1369400: conserved Plasmodium protein, unknown function
- PF3D7_1369500: conserved Plasmodium protein, unknown function
- PF3D7_1369600
- PF3D7_1371500: probable protein, unknown function
- PF3D7_1371800: Plasmodium exported protein, unknown function
- PF3D7_1371900: Plasmodium exported protein, unknown function
- PF3D7_1372000: Plasmodium exported protein (PHISTa), unknown function
- PF3D7_1372200: histidine-rich protein III
- PF3D7_1372300: Plasmodium exported protein (PHIST), unknown function
- PF3D7_1372600: PIR protein rifin
- PF3D7_1372700: PIR protein rifin
- PF3D7_1372800: stevor PIR protein
- PF3D7_1373000: PIR protein rifin
- PF3D7_1373100: PIR protein rifin
- PF3D7_1373300: PIR protein rifin
- PF3D7_1373400: PIR protein rifin
- PF3D7_1373500: erythrocyte membrane protein 1, PfEMP1
- PF3D7_1400200: PIR protein rifin
- PF3D7_1400300: rifin
- PF3D7_1400400: PIR protein rifin
- PF3D7_1400500: rifin PIR protein
- PF3D7_1400600: rifin PIR protein
- PF3D7_1400700: stevor PIR protein
- PF3D7_1401000: GBPH protein
- PF3D7_1401200: Plasmodium exported protein, unknown function
- PF3D7_1401400: early transcribed membrane protein 14.1
- PF3D7_1401500: esterase, putative
- PF3D7_1401600: Plasmodium exported protein (PHISTb), unknown function; MEC domain-containing protein
- PF3D7_1401700: conserved plasmodium protein, unknown function
- PF3D7_1402200: cytochrome c oxidase subunit apicox19, putative, apicox19
- PF3D7_1402800
- PF3D7_1402900
- PF3D7_1403000: radial spoke protein 3, putative
- PF3D7_1403200: egf domain-containing protein, putative
- PF3D7_1403400: conserved Plasmodium protein, unknown function
- PF3D7_1403500: dynein light chain, putative
- PF3D7_1403600: selenoprotein
- PF3D7_1403800: nuclear formin-like protein misfit, putative
- PF3D7_1404000: DNA-directed RNA polymerase II subunit RPB4, putative
- PF3D7_1404200
- PF3D7_1404400: mitochondrial ribosomal protein L16 precursor, putative
- PF3D7_1404600: Adenylyl cyclase Aca
- PF3D7_1404700: cysteine-rich small secreted protein css, putative
- PF3D7_1404800: conserved Plasmodium protein, unknown function
- PF3D7_1404900: conserved Plasmodium protein, unknown function
- PF3D7_1405000
- PF3D7_1405300
- PF3D7_1405900: RNA-binding protein, putative
- PF3D7_1406300: glycerophosphodiester phosphodiesterase
- PF3D7_1406400: pentatricopeptide repeat domain-containing protein 1
- PF3D7_1406800: glideosome associated protein with multiple membrane spans 3
- PF3D7_1406900: radical SAM protein, putative
- PF3D7_1407200
- PF3D7_1407400: conserved Plasmodium protein, unknown function
- PF3D7_1407600: conserved Plasmodium protein, unknown function
- PF3D7_1407700: conserved Plasmodium protein, unknown function
- PF3D7_1408200: AP2 domain transcription factor AP2-G2
- PF3D7_1408300: conserved Plasmodium protein, unknown function
- PF3D7_1408500: conserved Plasmodium protein, unknown function
- PF3D7_1408700: conserved Plasmodium protein, unknown function
- PF3D7_1408800: conserved Plasmodium protein, unknown function
- PF3D7_1409100: aldo-keto reductase, putative
- PF3D7_1409400: conserved Plasmodium membrane protein, unknown function
- PF3D7_1409500: conserved Plasmodium protein, unknown function
- PF3D7_1409600: histidine phosphatase, putative
- PF3D7_1410400: rhoptry-associated protein 1
- PF3D7_1410500: conserved Plasmodium protein, unknown function
- PF3D7_1410700: conserved Plasmodium protein, unknown function
- PF3D7_1410800: ankyrin-repeat protein, putative
- PF3D7_1411000: conserved Plasmodium protein, unknown function
- PF3D7_1411100: conserved Plasmodium membrane protein, unknown function
- PF3D7_1411500: conserved Plasmodium protein, unknown function
- PF3D7_1411800
- PF3D7_1411900: p1/s1 nuclease, putative
- PF3D7_1413000: conserved Plasmodium protein, unknown function
- PF3D7_1413100
- PF3D7_1413200
- PF3D7_1413300: conserved Plasmodium protein, unknown function
- PF3D7_1413600: conserved Plasmodium protein, unknown function
- PF3D7_1413700: De-etiolated protein 1, Det1
- PF3D7_1414200
- PF3D7_1415100
- PF3D7_1415400: btz domain-containing protein, putative
- PF3D7_1415600
- PF3D7_1415900: zinc finger protein, putative
- PF3D7_1416000: conserved Plasmodium protein, unknown function
- PF3D7_1416100: protein SEY1, putative
- PF3D7_1416400: conserved Plasmodium protein, unknown function
- PF3D7_1416600: conserved Plasmodium protein, unknown function
- PF3D7_1416700
- PF3D7_1417000: inner membrane complex protein 1l, putative
- PF3D7_1417100
- PF3D7_1417700: conserved Plasmodium protein, unknown function
- PF3D7_1417900: cleavage and polyadenylation specificity factor subunit 4, putative
- PF3D7_1418100: liver specific protein 1, putative
- PF3D7_1418200
- PF3D7_1419000: conserved Plasmodium protein, unknown function
- PF3D7_1419400: conserved Plasmodium membrane protein, unknown function
- PF3D7_1419500
- PF3D7_1419600: conserved Plasmodium protein, unknown function
- PF3D7_1419700: eukaryotic translation initiation factor 3 subunit h, putative
- PF3D7_1420700: surface protein P113
- PF3D7_1420800: dynein light chain, putative
- PF3D7_1421000: dix domain-containing protein, putative
- PF3D7_1421100
- PF3D7_1421500: mitochondrial import inner membrane translocase subunit TIM8, putative
- PF3D7_1421600
- PF3D7_1421800
- PF3D7_1421900: copper transporter, putative, CTR2
- PF3D7_1422000: COX14 cytochrome c oxidase assembly protein cox14, putative
- PF3D7_1422100: ribosomal protein L21, mitochondrial, putative
- PF3D7_1422200: conserved Plasmodium protein, unknown function
- PF3D7_1422600: conserved Plasmodium protein, unknown function
- PF3D7_1422700: conserved Plasmodium protein, unknown function
- PF3D7_1423400: conserved Plasmodium membrane protein, unknown function
- PF3D7_1423500: conserved Plasmodium protein, unknown function
- PF3D7_1425300
- PF3D7_1425600: zinc finger protein, putative
- PF3D7_1425700: vacuolar er assembly factor vma12, putative
- PF3D7_1425800: conserved Plasmodium protein, unknown function
- PF3D7_1425900: protein hgh1, putative
- PF3D7_1426600: conserved Plasmodium protein, unknown function
- PF3D7_1426700: phosphoenolpyruvate carboxylase
- PF3D7_1426800: conserved Plasmodium protein, unknown function
- PF3D7_1426900: cytochrome b-c1 complex subunit 6, putative
- PF3D7_1427000
- PF3D7_1427100: lipase, putative
- PF3D7_1427200: selenoprotein
- PF3D7_1427700: conserved Plasmodium protein, unknown function
- PF3D7_1428000: conserved Plasmodium membrane protein, unknown function
- PF3D7_1428100: WW domain-binding protein 11, putative
- PF3D7_1428200: major facilitator superfamily domain-containing protein, putative, MFS5
- PF3D7_1428900: conserved Plasmodium protein, unknown function
- PF3D7_1429100: ribosomal protein l15, apicoplast, putative
- PF3D7_1429300: CPW-WPC family protein
- PF3D7_1429600: gametocyte exported protein 3 conserved Plasmodium protein, unknown function
- PF3D7_1430400: conserved Plasmodium protein, unknown function
- PF3D7_1430800: phil1 interacting protein pip3
- PF3D7_1432100: voltage-dependent anion-selective channel protein, putative
- PF3D7_1432200
- PF3D7_1432600: conserved Plasmodium protein, unknown function
- PF3D7_1432800: hp12 protein homolog, putative
- PF3D7_1432900: SF-assemblin, putative
- PF3D7_1433200: conserved Plasmodium protein, unknown function
- PF3D7_1433700: conserved Plasmodium protein, unknown function
- PF3D7_1433800: conserved Plasmodium protein, unknown function
- PF3D7_1433900: protein kinase, putative
- PF3D7_1434400: conserved Plasmodium membrane protein, unknown function
- PF3D7_1434800: mitochondrial acidic protein MAM33, putative
- PF3D7_1434900
- PF3D7_1435100: ribonuclease H2 subunit B, putative
- PF3D7_1435200: conserved Plasmodium protein, unknown function
- PF3D7_1435500: clathrin light chain, putative
- PF3D7_1435600: conserved Plasmodium protein, unknown function
- PF3D7_1435900: conserved Plasmodium protein, unknown function
- PF3D7_1436100: conserved Plasmodium membrane protein, unknown function
- PF3D7_1436200: basal complex protein 1 BCP1
- PF3D7_1436400: conserved Plasmodium protein, unknown function
- PF3D7_1436700
- PF3D7_1437000: N-acetyltransferase, putative
- PF3D7_1437100
- PF3D7_1437300: conserved Plasmodium protein, unknown function
- PF3D7_1437500: conserved Plasmodium membrane protein, unknown function
- PF3D7_1437600
- PF3D7_1437700: succinyl-CoA ligase, putative
- PF3D7_1438400: metacaspase-2
- PF3D7_1438800: mRNA-binding protein PUF3
- PF3D7_1439000: copper transporter, CTR1
- PF3D7_1439200
- PF3D7_1439600: cytochrome c oxidase subunit ndufa4, putative, ndufa4
- PF3D7_1440000
- PF3D7_1440100: cohesin complex subunit, putative
- PF3D7_1440200: stromal-processing peptidase, putative
- PF3D7_1440600: protein soc3, putative
- PF3D7_1440800: major facilitator superfamily domain-containing protein, MFS6
- PF3D7_1440900: conserved Plasmodium protein, unknown function
- PF3D7_1441500
- PF3D7_1441900: RNA polymerase II transcription factor B subunit 5, putative
- PF3D7_1442100: replication factor A protein 3, putative
- PF3D7_1442400: kelch13 interaction candidate kic9
- PF3D7_1442700: conserved Plasmodium protein, unknown function
- PF3D7_1442800
- PF3D7_1443100: conserved Plasmodium protein, unknown function
- PF3D7_1443200: heptatricopeptide repeat-containing protein, putative
- PF3D7_1443400: WD repeat-containing protein, putative
- PF3D7_1444000
- PF3D7_1444400
- PF3D7_1444600
- PF3D7_1444700: shikimate dehydrogenase, putative
- PF3D7_1444900
- PF3D7_1445000: prolyl hydroxylase-like protein, putative
- PF3D7_1445300: ribosomal protein S29, mitochondrial, putative
- PF3D7_1445700: conserved Plasmodium protein, unknown function
- PF3D7_1445800: conserved Plasmodium membrane protein, unknown function
- PF3D7_1446100: conserved Plasmodium protein, unknown function
- PF3D7_1446300: conserved Plasmodium membrane protein, unknown function
- PF3D7_1446500: Nup313
- PF3D7_1446700: mediator of RNA polymerase II transcription subunit 9
- PF3D7_1446800: heme detoxification protein
- PF3D7_1446900: glutaminyl-peptide cyclotransferase, putative
- PF3D7_1447100
- PF3D7_1447200: conserved Plasmodium protein, unknown function
- PF3D7_1447300: mitochondrial ribosomal protein S14 precursor, putative
- PF3D7_1447400: conserved Plasmodium protein, unknown function
- PF3D7_1447500: inner membrane complex protein, putative
- PF3D7_1447600: conserved Plasmodium protein, unknown function
- PF3D7_1447700: conserved Plasmodium protein, unknown function
- PF3D7_1448300: conserved Plasmodium protein, unknown function
- PF3D7_1448600: SNARE protein, putative
- PF3D7_1448700: HSP20-like chaperone, putative
- PF3D7_1448900: mitochondrial respiratory chain complex ii subunit, putative
- PF3D7_1449000: gamete egress and sporozoite traversal protein, putative
- PF3D7_1449200: conserved Plasmodium protein, unknown function
- PF3D7_1449500: AP2 domain transcription factor, putative, AP2-O5
- PF3D7_1449600
- PF3D7_1449900
- PF3D7_1450200
- PF3D7_1450600: S-adenosylmethionine-dependent methyltransferase, putative
- PF3D7_1450800: conserved Plasmodium protein, unknown function
- PF3D7_1451200: conserved Plasmodium protein, unknown function
- PF3D7_1451300: E3 SUMO-protein ligase NSE2, putative
- PF3D7_1451600: LCCL domain-containing protein
- PF3D7_1452000: rhoptry neck protein 2
- PF3D7_1452200: aminomethyltransferase, putative
- PF3D7_1452400
- PF3D7_1452800: conserved Plasmodium protein, unknown function
- PF3D7_1452900
- PF3D7_1453000: conserved Plasmodium protein, unknown function
- PF3D7_1453200
- PF3D7_1453300: yos1-like protein, putative
- PF3D7_1453400: gamma-tubulin complex component, putative
- PF3D7_1453900
- PF3D7_1454100: tRNA intron endonuclease, putative
- PF3D7_1454200: conserved Plasmodium protein, unknown function
- PF3D7_1454600: ribosomal protein S11, mitochondrial, putative
- PF3D7_1454800
- PF3D7_1454900: conserved Plasmodium protein, unknown function
- PF3D7_1455300: conserved Plasmodium protein, unknown function
- PF3D7_1455400: hemolysin III
- PF3D7_1455700: conserved Plasmodium protein, unknown function
- PF3D7_1456000: AP2 domain transcription factorAP2-HC
- PF3D7_1456300: conserved Plasmodium protein, unknown function
- PF3D7_1456400: conserved Plasmodium protein, unknown function
- PF3D7_1456800: V-type H(+)-translocating pyrophosphatase, putative, VP1
- PF3D7_1457100
- PF3D7_1457400
- PF3D7_1457600
- PF3D7_1457700: large ribosomal subunit nuclear export factor, putative
- PF3D7_1457800
- PF3D7_1457900: conserved Plasmodium protein, unknown function
- PF3D7_1458100: protein PET117, putative
- PF3D7_1458200: conserved Plasmodium protein, unknown function
- PF3D7_1458300: alpha/beta hydrolase, putative
- PF3D7_1458400: aminodeoxychorismate lyase
- PF3D7_1458600: zinc finger protein, putative
- PF3D7_1458800: DNA-directed RNA polymerase III subunit RPC5, putative
- PF3D7_1459100: GTP-binding protein, putative
- PF3D7_1459200: WD repeat-containing protein, putative
- PF3D7_1459400: conserved Plasmodium protein, unknown function
- PF3D7_1459500
- PF3D7_1459900: rhoptry protein, putative
- PF3D7_1460000: biotin-protein ligase 2
- PF3D7_1460200
- PF3D7_1460500: conserved Plasmodium protein, unknown function
- PF3D7_1460600: inner membrane complex sub-compartment protein 3
- PF3D7_1460900: ribosomal protein S10, apicoplast, putative
- PF3D7_1461000: conserved Plasmodium protein, unknown function
- PF3D7_1461100
- PF3D7_1461700: conserved Plasmodium protein, unknown function
- PF3D7_1462100: conserved Plasmodium protein, unknown function
- PF3D7_1462200: conserved Plasmodium protein, unknown function
- PF3D7_1462600
- PF3D7_1462900
- PF3D7_1463000: mediator of RNA polymerase II transcription subunit 20
- PF3D7_1463500: fam-a protein
- PF3D7_1463600: conserved Plasmodium protein, unknown function
- PF3D7_1463800: ribosomal protein S6, mitochondrial, putative
- PF3D7_1463900: rhoptry neck protein 11, putative
- PF3D7_1464000: YL1 nuclear protein, putative
- PF3D7_1464100
- PF3D7_1464500: conserved Plasmodium membrane protein, unknown function
- PF3D7_1464800: ef-hand calcium-binding domain-containing protein, putative
- PF3D7_1465100: conserved oligomeric Golgi complex subunit 6, putative
- PF3D7_1465200: mediator of RNA polymerase II transcription subunit 4
- PF3D7_1465400: conserved Plasmodium protein, unknown function
- PF3D7_1465600
- PF3D7_1466000
- PF3D7_1466200: homeodomain-like protein HDP1
- PF3D7_1466500
- PF3D7_1466800: noc3 domain-containing protein, putative
- PF3D7_1467000: magnesium transporter, putative
- PF3D7_1467300: 1-deoxy-D-xylulose 5-phosphate reductoisomerase
- PF3D7_1467400: 50S ribosomal protein L22, apicoplast, putative
- PF3D7_1467800
- PF3D7_1468200: telomere length and silencing protein 1, putative
- PF3D7_1468900: zinc finger protein, putative
- PF3D7_1469100: golgi snap receptor complex member 1, putative
- PF3D7_1469400: nucleoside transporter 3, putative, NT3
- PF3D7_1469500
- PF3D7_1469700: mediator of RNA polymerase II transcription subunit 6, putative
- PF3D7_1469800: mediator of RNA polymerase II transcription subunit 21
- PF3D7_1470300
- PF3D7_1470600: RAP21
- PF3D7_1470700
- PF3D7_1470800: conserved Plasmodium protein, unknown function
- PF3D7_1471100: exported protein 2
- PF3D7_1471300: ckk domain-containing protein, putative
- PF3D7_1471500: transmembrane protein 43, putative
- PF3D7_1471600: apical polar ring protein apr2, putative
- PF3D7_1471700: conserved Plasmodium protein, unknown function
- PF3D7_1471800: conserved Plasmodium protein, unknown function
- PF3D7_1471900
- PF3D7_1472300: conserved Plasmodium membrane protein, unknown function
- PF3D7_1472400: M1-family alanyl aminopeptidase, putative
- PF3D7_1472500: conserved Plasmodium protein, unknown function
- PF3D7_1472700: DNA-directed RNA polymerase, alpha subunit, putative
- PF3D7_1472800: hsp20-like chaperone, putative
- PF3D7_1472900: dihydroorotase, putative
- PF3D7_1473000
- PF3D7_1473300: ckk domain-containing protein, putative
- PF3D7_1473400: conserved Plasmodium protein, unknown function
- PF3D7_1473500
- PF3D7_1473600: conserved Plasmodium protein, unknown function
- PF3D7_1474000: probable protein, unknown function
- PF3D7_1474200: conserved Plasmodium membrane protein, unknown function
- PF3D7_1475900: kelt protein
- PF3D7_1476000: conserved Plasmodium protein, unknown function
- PF3D7_1476300: Plasmodium exported protein (PHISTb), unknown function
- PF3D7_1476500: probable protein, unknown function
- PF3D7_1476600: Plasmodium exported protein, unknown function
- PF3D7_1476700: lysophospholipase lpl1, lpl1
- PF3D7_1477100: Plasmodium exported protein (hyp6), unknown function
- PF3D7_1477200: Plasmodium exported protein (hyp15), unknown function
- PF3D7_1477300: Plasmodium exported protein (PHIST), unknown function
- PF3D7_1477400: Plasmodium exported protein (PHIST), unknown function
- PF3D7_1477500: Plasmodium exported protein (PHISTb), unknown function
- PF3D7_1477600: surface-associated interspersed protein 14.1 (SURFIN 14.1)
- PF3D7_1477700: Plasmodium exported protein (PHISTa), unknown function
- PF3D7_1478000: gametocyte exported protein 17 Plasmodium exported protein (PHISTa), unknown function
- PF3D7_1478600: EMP1-trafficking protein
- PF3D7_1478800: Plasmodium exported protein, unknown function
- PF3D7_1479100: Plasmodium exported protein, unknown function
- PF3D7_1479400: rifin PIR protein
- PF3D7_1479600: PIR protein rifin
- PF3D7_1479700: rifin PIR protein
- PF3D7_1479800: rifin
- PF3D7_1479900: stevor PIR protein
- PF3D7_1480000: rifin PIR protein
